Metalloids
Homo sapiens, Comparative Toxicogenomics Database, MeSH D058955

Interactions in context:
- APEX1 gene SNP affects the susceptibility to Metalloids (PMID 24036326)
- ERCC1 gene SNP affects the susceptibility to Metalloids (PMID 24036326)
- ERCC4 gene SNP affects the susceptibility to Metalloids (PMID 24036326)
- GSTM1 gene polymorphism affects the susceptibility to Metalloids (PMID 24036326)
- OGG1 gene SNP affects the susceptibility to Metalloids (PMID 24036326)
